Caption: Gαi coupled receptors increase or decrease NMDAR function depending on the signalling pathways recruited. The activation of dopamine D4 receptor depresses NMDAR mediated currents by transactivating PDGF receptors. The resulting increased PLC activity hydrolyzes PIP2 leading to the generation of IP3 and DAG. The release of Ca2+ from internal stores following IP3 receptor stimulation activates CaM, which then promotes calcium dependent inactivation of NMDARs. In contrast, activation of group II mGluRs enhance NMDAR mediated currents via PKA/Csk/Src dependent pathway.
Paper: Recent Progress in Understanding Subtype Specific Regulation of NMDA Receptors by G Protein Coupled Receptors (GPCRs). Kai Yang, et al. Int J Mol Sci. 2014 Feb;15(2):3003-3024. PMC3958896, F3
Pathway figure: GAi coupled receptors increase or decrease NMDAR function depending on the signalling pathways recruited
